Reaction: [thioredoxin]-dithiol (MNXM1090213) + CDP (MNXM1102191) = [thioredoxin]-disulfide (MNXM1090214) + dCDP (MNXM411) + H2O (WATER)
Not balanced or not checked.
Compounds:
- [thioredoxin]-dithiol (MNXM1090213; rheaG:10698)
- CDP (MNXM1102191; chebi:58069), C9H12N3O11P2, charge -3, SMILES NC1=NC(=O)N([C@@H]2O[C@H](COP(=O)([O-])OP(=O)([O-])[O-])[C@@H](O)[C@H]2O)C=C1
- [thioredoxin]-disulfide (MNXM1090214; rheaG:10700)
- dCDP (MNXM411; chebi:58593), C9H12N3O10P2, charge -3, SMILES NC1=NC(=O)N([C@H]2C[C@H](O)[C@@H](COP(=O)([O-])OP(=O)([O-])[O-])O2)C=C1
- H2O (WATER; mnx:WATER), H2O, charge 0, SMILES [H]O[H]

The same reaction in each source database:
- Rhea: dCDP + [thioredoxin]-disulfide + H2O = CDP + [thioredoxin]-dithiol

Names: ribonucleoside-diphosphate reductase
EC numbers: 1.17.4.1 (ribonucleoside-diphosphate reductase)
Source identifiers: Rhea 28038
MetaNetX MNXR166528
